Reaction catalysed:
- L-serine + hexadecanoyl-CoA + H(+) = 3-oxosphinganine + CO2 + CoA
Rhea reactions: L-serine + hexadecanoyl-CoA + H(+) = 3-oxosphinganine + CO2 + CoA (RHEA:14761)
Cofactors recorded on its proteins: pyridoxal 5'-phosphate (40)
Pathways recorded on its proteins:
- Lipid metabolism; sphingolipid metabolism (40)

Swiss-Prot proteins (40 in 21 organisms):
- Arabidopsis thaliana (Mouse-ear cress): LCB2a (Q9LSZ9), LCB2b (Q9M304), LCB1 (Q94IB8)
- Bacteriovorax stolpii (Bdellovibrio stolpii): spt (A7BFV8)
- Bacteroides ovatus (strain ATCC 8483 / DSM 1896 / JCM 5824 / BCRC 10623 / CCUG 4943 / NCTC 11153): spt (A7LXM2)
- Bacteroides thetaiotaomicron (strain ATCC 29148 / DSM 2079 / JCM 5827 / CCUG 10774 / NCTC 10582 / VPI-5482 / E50): spt (Q8A9E5)
- Bos taurus (Bovine): SPTLC1 (Q3MHG1)
- Caenorhabditis elegans: sptl-1 (P91079), sptl-2 (Q20375), sptl-3 (Q9XVI6)
- Caulobacter vibrioides (strain NA1000 / CB15N) (Caulobacter crescentus): spt (A0A0H3C7E9)
- Cricetulus griseus (Chinese hamster) (Cricetulus barabensis griseus): SPTLC1 (O54695), SPTLC2 (O54694)
- Dictyostelium discoideum (Social amoeba): sptA (Q55FL5), sptB (Q54EX5)
- Homo sapiens (Human): SPTLC1 (O15269), SPTLC2 (O15270), SPTLC3 (Q9NUV7)
- Kluyveromyces lactis (strain ATCC 8585 / CBS 2359 / DSM 70799 / NBRC 1267 / NRRL Y-1140 / WM37) (Yeast) (Candida sphaerica): LCB2 (P48241)
- Macaca fascicularis (Crab-eating macaque) (Cynomolgus monkey): SPTLC1 (Q60HD1)
- Mus musculus (Mouse): Sptlc1 (O35704), Sptlc2 (P97363), Sptlc3 (Q8BG54)
- Oryza sativa subsp. japonica (Rice): Os03g0252800 (Q10P01), Os02g0806900 (Q6K8E7), Os10g0189600 (Q7G4P2), Os11g0516000 (Q2R3K3), Os01g0928600 (Q8RYL1), Os01g0928700 (Q8RYL0), Os01g0928800 (Q5JK39)
- Pongo abelii (Sumatran orangutan) (Pongo pygmaeus abelii): SPTLC1 (Q5R9T5)
- Rattus norvegicus (Rat): Sptlc1 (D4A2H2), Sptlc2 (Q3B7D2)
- Saccharomyces cerevisiae (strain ATCC 204508 / S288c) (Baker's yeast): LCB2 (P40970), LCB1 (P25045)
- Schizosaccharomyces pombe (strain 972 / ATCC 24843) (Fission yeast): lcb2 (Q09925), lcb1 (O59682)
- Sphingobacterium multivorum: spt (A7BFV6)
- Sphingobacterium spiritivorum (Flavobacterium spiritivorum): spt (A7BFV7)
- Sphingomonas paucimobilis (Pseudomonas paucimobilis): spt (Q93UV0)

This is EC 2.3.1.50, serine C-palmitoyltransferase.
Class: Transferases (EC 2.-.-.-) > Acyltransferases (EC 2.3.-.-) > Transferring groups other than amino-acyl groups (EC 2.3.1.-)
